Reaction: alpha-methyl-L-dopa + H2O2 = Acceptor + 2 H2O
Not balanced or not checked.
Compounds:
- alpha-methyl-L-dopa (MNXM729478; chebi:61058), C10H13NO4, charge 0, SMILES C[C@](N)(CC1=CC=C(O)C(O)=C1)C(=O)O
- H2O2 (MNXM732620; chebi:16240), H2O2, charge 0, SMILES [H]OO[H]
- Acceptor (MNXM8975; keggC:C00028)
- H2O (WATER; mnx:WATER), H2O, charge 0, SMILES [H]O[H]

The same reaction in each source database:
- SABIO-RK: H2O2 + L-alpha-Methyldopa = 2 H2O + Oxidized donor

Names: peroxidase
EC numbers: 1.11.1.7 (peroxidase)
Source identifiers: SABIO-RK 7660
MetaNetX MNXR133413
